MNXR185937: cis-delta19-3-oxo-C38:1-[acyl-carrier protein] synthase

Reaction: O-[S-(17Z-hexatriacontenoylpantetheine)-4'-phosphoryl]-L-serine(1-) residue (MNXM11083) + Malonyl-acyl-carrierprotein- (MNXM731940) = O-{S-[(19Z)-3-oxooctatriacontenoylpantetheine]-4'-phosphoryl}-L-serine(1-) residue (MNXM11085) + CO2 (MNXM13) + ACP (MNXM740696)
Not balanced or not checked.

The same reaction in each source database:
- ModelSEED rxn44785 (cis-delta19-3-oxo-C38:1-[acyl-carrier protein] synthase): Malonyl-acyl-carrierprotein- + a cis-delta17-C36:1-[acp] = CO2 + ACP + a cis-delta19-3-oxo-C38:1-[acp]
